Ortholog: EIX receptor 1/2
KEGG ortholog K13466
Symbol: EIX1_2

Pathways:
* Plant-pathogen interaction (map04626)

Genes in model organisms:
* Arabidopsis thaliana (thale cress): AT2G34930
* Oryza sativa japonica (Japanese rice): 107275554, 107275602, 107275803, 107275932, 107278245, 4340067, 4340068, 4346191, 4350729, 4350731, 4350737, 9266262, 9268112, 9268844, 9272461

References:
* Ron M and Avni A. The receptor for the fungal elicitor ethylene-inducing xylanase is a member of a resistance-like gene family in tomato. Plant Cell 16:1604-15 (2004) PMID:15155877
